Bidirectional lncRNA Transfer between Cuscuta Parasites and Their Host Plant
Bidirectional lncRNA Transfer between Cuscuta Parasites and Their Host Plant. Yuguo Wu, et al. Int J Mol Sci. 2022 Jan;23(1):561. PMC8745499, F9

The inferred lncRNA–mRNA interaction pathway of host soybean in response to dodder parasitism. Heatmap of the expression level of the mobile lncRNAs and targeted mRNAs in the tissues of dodder and soybean stems. The gene expression is based on the z-scores of log10(FPKM) value. Below are the gene annotations of important target genes enriched in three terms, including “signaling”, “response to stimulus”, and “organelle part”. The green and blue colors indicate dodder and soybean transcripts, respectively.

Text mining of the figure suggests these Homo sapiens genes: CISH, TRA-TGC7-1, KIN, ARSL, PDX1, PDHX, BRSK2, USP39
